Relations of Homo sapiens SLC25A16 in Comparative Toxicogenomics Database, through Pathway Commons
This database curates links between chemicals and genes. Its gene-to-gene pairs are inferred by rule, often only because both genes are linked to the same chemical, so the cited papers may not show a direct effect.

SLC25A16 has its expression controlled by NOG [PMID 27188386]; PON1 [PMID 21673326].
SLC25A16 has its state changed by AQP7 [PMID 11972053, 32406909]; AQP9 [PMID 11972053, 19341753, 32406909]; AS3MT [PMID 28537708, 32406909]; CTSL [PMID 23968587, 32406909]; GSTO1 [PMID 16930657, 32406909]; PNP [PMID 12928150, 19248796, 32406909]; SLCO1B1 [PMID 16479312, 32406909].
SLC25A16 is affected by 4,4'-sulfonyldiphenol [PMID 31601247]; Lactic Acid [PMID 30851411]; N(alpha)-methyl-L-tryptophan [PMID 31054353]; Selenium [PMID 19244175]; Vitamin E [PMID 19244175]; arsenite(3-) [PMID 32406909]; benzo[a]pyrene [PMID 32234424]; benzo[a]pyrene diol epoxide I [PMID 20018196]; bisphenol A [PMID 33670352, 34947998]; copper(II) sulfate [PMID 19549813]; cyclosporin A [PMID 25562108]; dorsomorphin [PMID 27188386]; formaldehyde [PMID 23649840]; hydrogen peroxide [PMID 18951874]; isotretinoin [PMID 20436886]; methyl methanesulfonate [PMID 23649840, 26011545]; panobinostat [PMID 26272509, 27188386]; paracetamol [PMID 21420995, 22230336, 25704631, 33387578]; phenylmercury acetate [PMID 26272509, 27188386]; progesterone [PMID 18497975, 23012394]; quercetin [PMID 21632981]; sunitinib [PMID 31533062]; tert-butyl hydroperoxide [PMID 15336504]; testosterone [PMID 33359661]; testosterone enanthate [PMID 17440010].
SLC25A16 is affected by valproic acid [PMID 23179753, 24383497, 24935251, 25192806, 25979313, 27188386 and 1 more]; vorinostat [PMID 27188386]; zidovudine [PMID 24292225].
SLC25A16 is in a complex with G3BP1.